Functional roles, each with the reactions it catalyses.

1,2-dihydroxycyclohexa-3,5-diene-1-carboxylate dehydrogenase (EC 1.3.1.25)
  NAD + cis-1,2-dihydroxybenzoate => NADH + CO2 + Catechol (rxn00584)
3-phenylpropionate dioxygenase, alpha subunit (EC 1.14.12.19)
  NADH + O2 + H+ + Phenylpropanoate => NAD + cis-3-(3-carboxyethyl)-3,5-cyclohexadiene-1,2-diol (rxn04597)
  NADH + O2 + H+ + (E)-Cinnamate => NAD + cis-3-(3-Carboxyethenyl)-3,5-cyclohexadiene-1,2-diol (rxn04598)
3-phenylpropionate dioxygenase, beta subunit (EC 1.14.12.19)
  NADH + O2 + H+ + Phenylpropanoate => NAD + cis-3-(3-carboxyethyl)-3,5-cyclohexadiene-1,2-diol (rxn04597)
  NADH + O2 + H+ + (E)-Cinnamate => NAD + cis-3-(3-Carboxyethenyl)-3,5-cyclohexadiene-1,2-diol (rxn04598)
2,3-dihydroxy-2,3-dihydro-phenylpropionate dehydrogenase (EC 1.3.1.-)
  NAD + cis-3-(3-carboxyethyl)-3,5-cyclohexadiene-1,2-diol => NADH + H+ + 2,3-Dihydroxyphenylpropanoate (rxn04599)
  NAD + cis-3-(3-Carboxyethenyl)-3,5-cyclohexadiene-1,2-diol => NADH + H+ + 2,3-dihydroxicinnamic acid (rxn04600)
3-phenylpropionate dioxygenase ferredoxin subunit
  NADH + O2 + H+ + Phenylpropanoate => NAD + cis-3-(3-carboxyethyl)-3,5-cyclohexadiene-1,2-diol (rxn04597)
3-phenylpropionate dioxygenase ferredoxin--NAD(+) reductase component (EC 1.18.1.3)
  NADH + O2 + H+ + Phenylpropanoate => NAD + cis-3-(3-carboxyethyl)-3,5-cyclohexadiene-1,2-diol (rxn04597)
Probable 3-phenylpropionic acid transporter
  H+ [outside] + Phenylpropanoate [outside] <=> H+ [inside] + Phenylpropanoate [inside] (rxn10133)

Name of this SEED subsystem: Phenylpropionate Degradation
Class: Secondary Metabolism > Biosynthesis of phenylpropanoids